# CTF1
Organism: Homo sapiens
Identifier: Q16619
Protein name: Cardiotrophin-1

Regulation collected from pathway and interaction resources:
- HIF1A (Hypoxia-inducible factor 1-alpha) induces transcription of CTF1 [ExTRI, GEREDB, NTNU.Curated; PMID 16507596, 21771897]

Intercellular roles and location: ecm, extracellular, intracellular, ligand, secreted
SIGNOR pathways: IL6 Signaling
SignaLink pathways: JAK/STAT